L-proline biosynthesis in Pseudomonas aeruginosa (strain UCBPP-PA14)

Class: Amino-acid biosynthesis

Sub-pathway: L-glutamate 5-semialdehyde from L-glutamate
Step 1 of 2: Glutamate 5-kinase, gene proB (PA14_60420), UniProt Q02GB2, EC 2.7.2.11
  L-glutamate + ATP = L-glutamyl 5-phosphate + ADP [RHEA:14877]
  Location: Cytoplasm
  Function: Catalyzes the transfer of a phosphate group to glutamate to form L-glutamate 5-phosphate.
  Evidence for the pathway: by sequence model
Step 2 of 2: Gamma-glutamyl phosphate reductase, gene proA (PA14_12010), UniProt Q02SH4, EC 1.2.1.41
  L-glutamate 5-semialdehyde + phosphate + NADP(+) = L-glutamyl 5-phosphate + NADPH + H(+) [RHEA:19541]
  Location: Cytoplasm
  Function: Catalyzes the NADPH-dependent reduction of L-glutamate 5-phosphate into L-glutamate 5-semialdehyde and phosphate. The product spontaneously undergoes cyclization to form 1-pyrroline-5-carboxylate.
  Evidence for the pathway: by sequence model
